Receptor: Ccr9
Organism: Mus musculus
Protein name: C-C chemokine receptor type 9

Ligands in cell-cell communication lists:
1. Ccl25 (C-C motif chemokine 25): listed by Baccin 2020, CellChatDB v2, CellTalkDB, ConnectomeDB2025, LIANA mouse consensus, NicheNet v1, OmniPath ligrecextra, Skelly 2018; CCL signalling; secreted signaling; KEGG: mmu04060; inferred from the human pair; stimulation; Chemokine; secreted ligand; curators' verdict: correct; PMID 10229797, 10699158, 10498628, 11159507, 22633458
2. Ccl2 (C-C motif chemokine 2): listed by Baccin 2020, LIANA mouse consensus; Chemokine; secreted ligand; curators' verdict: irrelevant
3. A0A0U5J7F3: listed by OmniPath ligrecextra
4. Agt (Angiotensinogen): listed by NicheNet v1; predicted
5. Anxa1 (Annexin A1): listed by NicheNet v1; predicted
6. Apln (Apelin): listed by NicheNet v1; predicted
7. App (Amyloid-beta precursor protein): listed by NicheNet v1; predicted
8. C3 (Complement C3): listed by NicheNet v1; predicted
9. Ccl11 (Eotaxin): listed by OmniPath ligrecextra; stimulation; PMID 32196115
10. Ccl19 (C-C motif chemokine 19): listed by NicheNet v1; predicted
11. Ccl20 (C-C motif chemokine 20): listed by NicheNet v1; predicted
12. Ccl21a (C-C motif chemokine 21a): listed by NicheNet v1; predicted
13. Ccl28 (C-C motif chemokine 28): listed by NicheNet v1; predicted
14. Ccl5 (C-C motif chemokine 5): listed by NicheNet v1; predicted
15. Ccl7 (C-C motif chemokine 7): listed by OmniPath ligrecextra; stimulation; PMID 32196115
16. Cort (Cortistatin): listed by NicheNet v1; predicted
17. Cxcl1 (Growth-regulated alpha protein): listed by NicheNet v1; predicted
18. Cxcl10 (C-X-C motif chemokine 10): listed by NicheNet v1; predicted
19. Cxcl11 (C-X-C motif chemokine 11): listed by NicheNet v1; predicted
20. Cxcl12 (Stromal cell-derived factor 1): listed by NicheNet v1; predicted
21. Cxcl13 (C-X-C motif chemokine 13): listed by NicheNet v1; predicted
22. Cxcl16 (C-X-C motif chemokine 16): listed by NicheNet v1; predicted
23. Cxcl2 (C-X-C motif chemokine 2): listed by NicheNet v1; predicted
24. Cxcl5 (C-X-C motif chemokine 5): listed by NicheNet v1; predicted
25. Cxcl9 (C-X-C motif chemokine 9): listed by NicheNet v1; predicted
26. Gal (Galanin peptides): listed by NicheNet v1; predicted
27. Gm13306: listed by NicheNet v1; predicted
28. Hc: listed by NicheNet v1; predicted
29. Hebp1 (Heme-binding protein 1): listed by NicheNet v1; predicted
30. Insl5 (Insulin-like peptide INSL5): listed by NicheNet v1; predicted
31. Kng1 (Kininogen-1): listed by NicheNet v1; predicted
32. Nms (Neuromedin-S): listed by NicheNet v1; predicted
33. Nmu (Neuromedin-U): listed by NicheNet v1; predicted
34. Npb (Neuropeptide B): listed by NicheNet v1; predicted
35. Npw: listed by NicheNet v1; predicted
36. Npy (Pro-neuropeptide Y): listed by NicheNet v1; predicted
37. Pdyn (Proenkephalin-B): listed by NicheNet v1; predicted
38. Penk (Proenkephalin-A): listed by NicheNet v1; predicted
39. Pf4 (Platelet factor 4): listed by NicheNet v1; predicted
40. Pmch (Pro-MCH): listed by NicheNet v1; predicted
41. Pnoc (Prepronociceptin): listed by NicheNet v1; predicted
42. Pomc (Pro-opiomelanocortin): listed by NicheNet v1; predicted
43. Ppbp: listed by NicheNet v1; predicted
44. Ppy (Pancreatic polypeptide prohormone): listed by NicheNet v1; predicted
45. Pyy (Peptide YY): listed by NicheNet v1; predicted
46. Rln3 (Relaxin-3): listed by NicheNet v1; predicted
47. Saa1 (Serum amyloid A-1 protein): listed by NicheNet v1; predicted
48. Sst (Somatostatin): listed by NicheNet v1; predicted